ModelSEED biochemistry: reactions without an EC number (Secondary Database) (part 3 of 15)

2686 reactions.

rxn09027 | galactofuranosyltransferase (LPS O16 antigen biosynthesis) | UDP-D-galacto-1,4-furanose + glucosyl-O-acetyl-rhamanosyl-N-acetylglucosamyl-undecaprenyl diphosphate <=> UDP + H+ + galactofuranosyl-glucosyl-O-acetyl-rhamanosyl-N-acetylglucosamyl-undecaprenyl diphosphate | dG'0 -3.6 +/- 0.5 kcal/mol (eQuilibrator); BiGG O16GALFT
rxn09028 | glucosyltransferase I (LPS O16 antigen biosynthesis) | UDP-glucose + O-acetyl-rhamanosyl-N-acetylglucosamyl-undecaprenyl diphosphate <=> UDP + H+ + glucosyl-O-acetyl-rhamanosyl-N-acetylglucosamyl-undecaprenyl diphosphate | dG'0 -1.4 +/- 0.6 kcal/mol (eQuilibrator); BiGG O16GLCT1
rxn09029 | glucosyltransferase II (LPS O16 antigen biosynthesis) | UDP-glucose + galactofuranosyl-glucosyl-O-acetyl-rhamanosyl-N-acetylglucosamyl-undecaprenyl diphosphate <=> UDP + H+ + O16 antigen undecaprenyl diphosphate | dG'0 -3.0 +/- 0.6 kcal/mol (eQuilibrator); BiGG O16GLCT2
rxn09040 | 2-Octaprenyl-3-methyl-6-methoxy-1,4-benzoquinol hydroxylase | 0.5 O2 + 2-Octaprenyl3-methyl-6-methoxy- 1,4-benzoquinol <=> 2-Octaprenyl-3-methyl-5-hydroxy-6-methoxy-1,4-benzoquinol | BiGG OMMBLHX
rxn09041 | 2-Octaprenyl-3-methyl-6-methoxy-1,4-benzoquinol hydroxylase (anaerobic) | 3 H2O + 2 ATP + NAD + 2-Octaprenyl3-methyl-6-methoxy- 1,4-benzoquinol <=> NADH + 2 ADP + 2 Phosphate + 3 H+ + 2-Octaprenyl-3-methyl-5-hydroxy-6-methoxy-1,4-benzoquinol | BiGG OMMBLHX3
rxn09042 | 2-octaprenyl-6-methoxyphenol hydroxylase | 0.5 O2 + 2-Octaprenyl-6-methoxyphenol => 2-Octaprenyl-6-methoxy-1,4-benzoquinol | dG'0 -46.8 +/- 0.6 kcal/mol (eQuilibrator); BiGG OMPHHX
rxn09043 | 2-octaprenyl-6-methoxyphenol hydroxylase (anaerobic) | 3 H2O + 2 ATP + NAD + 2-Octaprenyl-6-methoxyphenol <=> NADH + 2 ADP + 2 Phosphate + 3 H+ + 2-Octaprenyl-6-methoxy-1,4-benzoquinol | dG'0 -4.3 +/- 0.5 kcal/mol (eQuilibrator); BiGG OMPHHX3
rxn09044 | 2-Octaprenylphenol hydroxylase | 0.5 O2 + 2-Octaprenylphenol => 2-Octaprenyl-6-hydroxyphenol | dG'0 -46.8 +/- 0.6 kcal/mol (eQuilibrator); BiGG OPHHX
rxn09045 | 2-Octaprenylphenol hydroxylase (anaerobic) | 3 H2O + 2 ATP + NAD + 2-Octaprenylphenol <=> NADH + 2 ADP + 2 Phosphate + 3 H+ + 2-Octaprenyl-6-hydroxyphenol | dG'0 -4.3 +/- 0.5 kcal/mol (eQuilibrator); BiGG OPHHX3
rxn09071 | pyridoxine 5'-phosphate oxidase (anaerboic | NAD + Pyridoxine phosphate <=> NADH + Pyridoxal phosphate + H+ | dG'0 6.3 +/- 0.3 kcal/mol (eQuilibrator); BiGG PDX5PO2
rxn09072 | Pyridoxine 5'-phosphate synthase | NAD + 4-(Phosphonooxy)-threonine + 1-deoxy-D-xylulose5-phosphate => 2 H2O + NADH + Phosphate + CO2 + H+ + Pyridoxine phosphate | BiGG PDX5PS
rxn09082 | phosphoethanolamine transferase (c-C16:1) | kdo2-lipid a + phosphatidylethanolamine dihexadec-9enoyl <=> 1,2-Diacyl-sn-glycerol dihexadec-9-enoyl + phosphoethanolamine KDO(2)-lipid (A) | BiGG PETNT161pp
rxn09083 | phosphoethanolamine transferase (c-C16:1) | kdo2-lipid a + phosphatidylethanolamine dioctadec-11-enoyl <=> 1,2-Diacyl-sn-glycerol dioctadec-11-enoyl + phosphoethanolamine KDO(2)-lipid (A) | BiGG PETNT181pp
rxn09119 | Phytase (periplasm) | 6 H2O + Phytate => 6 Phosphate + L-Inositol | BiGG PHYTSpp; also called Phytase
rxn09225 | rhamnosyltransferase I (LPS core biosynthesis) | 3 H+ + dTDP-rhamnose + kdo-phospho-heptosyl-phospho-heptosyl-heptosyl-kdo2-lipidA <=> dTDP + inner core oligosaccharide lipid A | BiGG RHAT1
rxn09231 | ribonucleoside-diphosphate reductase (ADP) (glutaredoxin) | ADP + glutaredoxin (reduced) <=> H2O + dADP + glutaredoxin (oxidized) | BiGG RNDR1b
rxn09232 | ribonucleoside-diphosphate reductase (GDP) (glutaredoxin) | GDP + glutaredoxin (reduced) <=> H2O + dGDP + glutaredoxin (oxidized) | BiGG RNDR2b
rxn09233 | ribonucleoside-diphosphate reductase (CDP) (glutaredoxin) | CDP + glutaredoxin (reduced) <=> H2O + dCDP + glutaredoxin (oxidized) | BiGG RNDR3b
rxn09234 | ribonucleoside-diphosphate reductase (UDP) (glutaredoxin) | UDP + glutaredoxin (reduced) <=> H2O + dUDP + glutaredoxin (oxidized) | BiGG RNDR4b
rxn09235 | ribonucleoside-triphosphate reductase (ATP) (flavodoxin) | ATP + flavodoxin (reduced) <=> H2O + dATP + flavodoxin (oxidized) | BiGG RNTR1c
rxn09236 | ribonucleoside-triphosphate reductase (GTP) (flavodoxin) | GTP + flavodoxin (reduced) <=> H2O + dGTP + flavodoxin (oxidized) | BiGG RNTR2c
rxn09237 | ribonucleoside-triphosphate reductase (CTP) (flavodoxin) | CTP + flavodoxin (reduced) <=> H2O + dCTP + flavodoxin (oxidized) | BiGG RNTR3c
rxn09238 | ribonucleoside-triphosphate reductase (UTP) (flavodoxin) | UTP + flavodoxin (reduced) <=> H2O + dUTP + flavodoxin (oxidized) | BiGG RNTR4c
rxn09240 | Sulfate adenyltransferase | H2O + ATP + GTP + Sulfate <=> Phosphate + PPi + GDP + APS | dG'0 5.3 +/- 0.5 kcal/mol (eQuilibrator); BiGG SADT2; also called Sulfateadenyltransferase
rxn09245 | (L-seryl)adenylate synthase | ATP + L-Serine + 2 H+ <=> PPi + L-seryl-AMP
rxn09280 | trans-2-decenoyl-ACP isomerase | (2E)-Decenoyl-[acp] <=> cis-dec-3-enoyl-[acyl-carrier protein] | BiGG T2DECAI; not balanced as written (CI:1)
rxn09289 | dTDP-4-amino-4,6-dideoxy-D-glucose acetyltransferase | Acetyl-CoA + dTDP-4-amino-4,6-dideoxy-D-glucose <=> CoA + H+ + dTDP-4-acetamido-4,6-dideoxy-D-galactose | dG'0 -1.1 +/- 0.7 kcal/mol (eQuilibrator)
rxn09310 | thiazole phosphate synthesis | ATP + L-Tyrosine + L-Cysteine + 1-deoxy-D-xylulose5-phosphate => H2O + CO2 + PPi + AMP + L-Alanine + H+ + 4-Methyl-5--2-phosphoethyl-thiazole + 4-Hydroxy-benzylalcohol | BiGG THZPSN
rxn09354 | UDP-4''-ketopentose:UDP-4-amino-4-deoxy-L-arabinose aminotransferase | L-Glutamate + UDP-4-keto-pyranose <=> 2-Oxoglutarate + uridine 5''-diphospho- | BiGG UDPKAAT
rxn09356 | UDP-L-Ara4N formyltransferase | H+ + Tetrahydrofolate => 10-Formyltetrahydrofolate | dG'0 -21.4 +/- 1.7 kcal/mol (dGPredictor); not balanced as written (MI:C:-1/H:1/O:-1|CI:1)
rxn09358 | UDP-N-acetylmuramate:L-alanyl-gamma-D-glutamyl-meso-diaminopimelate ligase | ATP + UDP-MurNAc + L-alanine-D-glutamate-meso-2,6-diaminoheptanedioate <=> ADP + Phosphate + H+ + UDP-N-acetylmuramoyl-L-alanyl-D-gamma-glutamyl-meso-2-6-diaminopimelate | BiGG UM3PL
rxn09359 | UDP-N-acetylmuramoyl-L-alanyl-D-gamma-glutamyl-meso-2,6-diaminopimelate-D-alanine L,D-carboxypeptidase | H2O + UDP-N-acetylmuramoyl-L-alanyl-D-gamma-glutamyl-meso-2,6-diaminopimelate-D-alanine <=> D-Alanine + UDP-N-acetylmuramoyl-L-alanyl-D-gamma-glutamyl-meso-2-6-diaminopimelate | BiGG UM4PCP
rxn09360 | UDP-N-acetylmuramate:L-alanyl-gamma-D-glutamyl-meso-diaminopimelate-D-alanine ligase | ATP + UDP-MurNAc + L-alanine-D-glutamate-meso-2,6-diaminoheptanedioate-D-alanine <=> ADP + Phosphate + H+ + UDP-N-acetylmuramoyl-L-alanyl-D-gamma-glutamyl-meso-2,6-diaminopimelate-D-alanine | BiGG UM4PL
rxn09363 | undecaprenyl phosphate-L-Ara4FN formylase | H2O + undecaprenyl phosphate-4-amino-4-formyl-L-arabinose <=> Formate + undecaprenyl phosphate-4-amino-4-deoxy-L-arabinose | BiGG UPLA4FNF
rxn09364 | undecaprenyl phosphate-L-Ara4FN transferase | Undecaprenylphosphate + uridine 5''-diphospho- <=> UDP + undecaprenyl phosphate-4-amino-4-formyl-L-arabinose | not balanced as written (MI:C:1/H:-1/O:1|CI:-1)
rxn09395 | L-sorbitol dehydrogenase (L-sorbose-producing) | NAD + D-Gulitol <=> NADH + H+ + L-Sorbose | dG'0 2.2 +/- 1.0 kcal/mol (openTECR); BiGG SBTD_L
rxn09398 | glycogen synthase (UDPGlc) | UDP-glucose + glycogen(n-1) <=> UDP + Glycogen | BiGG GLCS2, GSY1, GSY2; not balanced as written (MI:C:-6/H:-11/O:-5|CI:-1)
rxn09412 | glutamate-5-semialdehyde dehydrogenase | NADH + H+ + L-Glutamyl 5-phosphate <=> NAD + Phosphate + L-Glutamate5-semialdehyde | dG'0 -3.4 +/- 0.4 kcal/mol (eQuilibrator); BiGG G5SD2
rxn09420 | fatty acid synthase (n-C8:0), lumped reaction | 6 NADPH + Acetyl-CoA + 8 H+ + 3 Malonyl-CoA => 2 H2O + 6 NADP + 4 CoA + 3 CO2 + octanoate | BiGG FAS80_L
rxn09421 | fatty acyl-CoA synthase (n-C8:0CoA), lumped reaction | 6 NADPH + Acetyl-CoA + 9 H+ + 3 Malonyl-CoA => 3 H2O + 6 NADP + 3 CoA + 3 CO2 + Octanoyl-CoA | BiGG FAS80COA_L
rxn09422 | fatty acyl-ACP synthase (n-C8:0ACP), mitochondrial, lumped reaction | 6 NADPH + 6 H+ + 3 Malonyl-acyl-carrierprotein- + Acetyl-ACP <=> 3 H2O + 6 NADP + 3 CO2 + Octanoyl-ACP + 3 ACP | BiGG FAS80ACPm_L; also called fatty acyl-ACP synthase (n-C8:0ACP), lumped reaction
rxn09423 | fatty acid synthase (n-C26:0) | 2 NADPH + 3 H+ + Malonyl-CoA + tetracosanoate => H2O + 2 NADP + CoA + CO2 + hexacosanoate | BiGG FAS260
rxn09424 | fatty acid synthase (n-C24:0), lumped reaction | 6 NADPH + 9 H+ + 3 Malonyl-CoA + ocdca => 3 H2O + 6 NADP + 3 CoA + 3 CO2 + tetracosanoate | BiGG FAS240_L
rxn09425 | fatty-acyl-ACP synthase (n-C18:2ACP), mitochondrial | 4 NADPH + 2 O2 + 4 H+ + Malonyl-acyl-carrierprotein- + Palmitoyl-ACP <=> 5 H2O + 4 NADP + CO2 + ACP + Octadecynoyl-ACP | BiGG FAS182ACPm; also called fatty-acyl-ACP synthase (n-C18:2ACP); not balanced as written (CI:1)
rxn09426 | fatty-acyl-ACP synthase (n-C18:1ACP), mitochondrial | 3 NADPH + O2 + 3 H+ + Malonyl-acyl-carrierprotein- + Palmitoyl-ACP <=> 3 H2O + 3 NADP + CO2 + ACP + Octadecenoyl-ACP | BiGG FAS181ACPm; also called fatty-acyl-ACP synthase (n-C18:1ACP); not balanced as written (CI:1)
rxn09427 | fatty-acyl-CoA synthase (n-C18:0CoA) | 2 NADPH + 3 H+ + Malonyl-CoA + Palmitoyl-CoA => H2O + 2 NADP + CoA + CO2 + strcoa | BiGG FAS180COA
rxn09428 | fatty-acyl-ACP synthase (n-C18:0ACP), mitochondrial | 2 NADPH + 2 H+ + Malonyl-acyl-carrierprotein- + Palmitoyl-ACP <=> H2O + 2 NADP + CO2 + ACP + Octadecanoyl-ACP | BiGG FAS180ACPm; also called fatty-acyl-ACP synthase (n-C18:0ACP)
rxn09429 | fatty acid synthase (n-C18:0) | 2 NADPH + 3 H+ + Malonyl-CoA + Palmitate => H2O + 2 NADP + CoA + CO2 + ocdca | BiGG FAS180
rxn09430 | fatty-acyl-ACP synthase (n-C16:1ACP), mitochondrial | 3 NADPH + O2 + 2 H+ + Myristoyl-ACP + Malonyl-acyl-carrierprotein- <=> 3 H2O + 3 NADP + CO2 + ACP + Hexadecenoyl-ACP | BiGG FAS161ACPm; also called fatty-acyl-ACP synthase (n-C16:1ACP); not balanced as written (CI:2)
rxn09431 | fatty-acyl-CoA synthase (n-C16:0CoA) | 2 NADPH + 3 H+ + Malonyl-CoA + Myristoyl-CoA <=> H2O + 2 NADP + CoA + CO2 + Palmitoyl-CoA | BiGG FAS160COA
rxn09432 | fatty-acyl-ACP synthase (n-C16:0ACP), mitochondrial | 2 NADPH + H+ + Myristoyl-ACP + Malonyl-acyl-carrierprotein- <=> H2O + 2 NADP + CO2 + ACP + Palmitoyl-ACP | BiGG FAS160ACPm; also called fatty-acyl-ACP synthase (n-C16:0ACP); not balanced as written (CI:1)
rxn09433 | fatty acid synthase (n-C16:0) | 2 NADPH + 3 H+ + Malonyl-CoA + Myristic acid <=> H2O + 2 NADP + CoA + CO2 + Palmitate | BiGG FAS160
rxn09434 | fatty-acyl-ACP synthase (n-C14:1ACP), mitochondrial | 3 NADPH + O2 + 2 H+ + Dodecanoyl-ACP + Malonyl-acyl-carrierprotein- <=> 3 H2O + 3 NADP + CO2 + ACP + Tetradecenoyl-ACP | BiGG FAS141ACPm; also called fatty-acyl-ACP synthase (n-C14:1ACP); not balanced as written (CI:2)
rxn09435 | fatty-acyl-CoA synthase (n-C14:0CoA) | 2 NADPH + 3 H+ + Malonyl-CoA + Lauroyl-CoA => H2O + 2 NADP + CoA + CO2 + Myristoyl-CoA | BiGG FAS140COA
rxn09436 | fatty-acyl-ACP synthase (n-C14:0ACP), mitochondrial | 2 NADPH + 2 H+ + Dodecanoyl-ACP + Malonyl-acyl-carrierprotein- <=> H2O + 2 NADP + CO2 + Myristoyl-ACP + ACP | BiGG FAS140ACPm; also called fatty-acyl-ACP synthase (n-C14:0ACP)
rxn09437 | fatty acid synthase (n-C14:0) | 2 NADPH + 3 H+ + Malonyl-CoA + ddca => H2O + 2 NADP + CoA + CO2 + Myristic acid | BiGG FAS140
rxn09438 | fatty-acyl-CoA synthase (n-C12:0CoA) | 2 NADPH + 3 H+ + Malonyl-CoA + Decanoyl-CoA => H2O + 2 NADP + CoA + CO2 + Lauroyl-CoA | BiGG FAS120COA
rxn09439 | fatty-acyl-ACP synthase (n-C12:0ACP), mitochondrial | 2 NADPH + 2 H+ + Decanoyl-ACP + Malonyl-acyl-carrierprotein- <=> H2O + 2 NADP + CO2 + Dodecanoyl-ACP + ACP | BiGG FAS120ACPm; also called fatty-acyl-ACP synthase (n-C12:0ACP)
rxn09440 | fatty acid synthase (n-C12:0) | 2 NADPH + 3 H+ + Malonyl-CoA + Decanoate => H2O + 2 NADP + CoA + CO2 + ddca | BiGG FAS120
rxn09441 | fatty acyl-CoA synthase (n-C10:0CoA) | 2 NADPH + 3 H+ + Malonyl-CoA + Octanoyl-CoA => H2O + 2 NADP + CoA + CO2 + Decanoyl-CoA | BiGG FAS100COA
rxn09442 | fatty-acyl-ACP synthase (n-C10:0ACP), mitochondrial | 2 NADPH + 2 H+ + Octanoyl-ACP + Malonyl-acyl-carrierprotein- <=> H2O + 2 NADP + CO2 + Decanoyl-ACP + ACP | BiGG FAS100ACPm; also called fatty-acyl-ACP synthase (n-C10:0ACP)
rxn09443 | fatty acid synthase (n-C10:0) | 2 NADPH + 3 H+ + Malonyl-CoA + octanoate => H2O + 2 NADP + CoA + CO2 + Decanoate | BiGG FAS100
rxn09445 | fatty-acid--CoA ligase (n-C26:0), peroxisomal | ATP + CoA + H+ + hexacosanoate <=> PPi + AMP + Hexacosanoyl-CoA | BiGG FACOAL260p; also called fatty-acid--CoA ligase (n-C26:0)
rxn09448 | fatty-acid--CoA ligase (octadecenoate) | ATP + CoA + H+ + octadecenoate <=> PPi + AMP + Octadecenoyl-CoA | BiGG FACOAL181
rxn09450 | fatty-acid--CoA ligase (hexadecenoate), peroxisomal | ATP + CoA + H+ + hexadecenoate <=> PPi + AMP + Hexadecenoyl-CoA | BiGG FACOAL161, FACOAL161p; also called fatty-acid--CoA ligase (hexadecenoate)
rxn09451 | fatty-acid--CoA ligase (tetradecenoate) | ATP + CoA + H+ + tetradecenoate <=> PPi + AMP + Tetradecenoyl-CoA | BiGG FACOAL141, FACOAL141p
rxn09455 | fatty-acyl-ACP hydrolase | H2O + Octadecenoyl-ACP <=> ACP + octadecenoate | BiGG FA181ACPH; not balanced as written (CI:-2)
rxn09457 | Oleoyl-CoA desaturase (n-C18:1CoA -> n-C18:2CoA) | NADPH + O2 + H+ + Octadecenoyl-CoA <=> 2 H2O + NADP + Octadecynoyl-CoA | BiGG DESAT18_2
rxn09458 | stearoyl-CoA desaturase (n-C18:0CoA -> n-C18:1CoA) | NADPH + O2 + 2 H+ + strcoa <=> 2 H2O + NADP + Octadecenoyl-CoA | BiGG DESAT18
rxn09459 | Palmitoyl-CoA desaturase (n-C16:0CoA -> n-C16:1CoA) | NADPH + O2 + 2 H+ + Palmitoyl-CoA <=> 2 H2O + NADP + Hexadecenoyl-CoA | BiGG DESAT16
rxn09460 | Myristicoyl-CoA desaturase (n-C14:0CoA -> n-C14:1CoA) | NADPH + O2 + 2 H+ + Myristoyl-CoA <=> 2 H2O + NADP + Tetradecenoyl-CoA | BiGG DESAT14
rxn09461 | 3-hydroxyacyl-CoA dehydrogenase (3-oxohexacosyl-CoA), peroxisomal | NAD + (S)-3-Hydroxyhexacosyl-CoA <=> NADH + H+ + 3-Oxohexacosyl-CoA | BiGG HACD10p; also called 3-hydroxyacyl-CoA dehydrogenase (3-oxohexacosyl-CoA)
rxn09462 | fatty acid oxidation (octanoyl-CoA), peroxisomal | 3 H2O + 3 NAD + 3 O2 + 3 CoA + Octanoyl-CoA => 3 NADH + 4 Acetyl-CoA + 3 H2O2 + 3 H+ | BiGG FAO80p; also called fatty acid oxidation (octanoyl-CoA)
rxn09463 | fatty acid oxidation (tetradecansoyl-CoA), peroxisomal | 3 H2O + 3 NAD + 3 O2 + 3 CoA + Lignoceroyl-CoA => 3 NADH + 3 Acetyl-CoA + 3 H2O2 + 3 H+ + strcoa | BiGG FAO240p; also called fatty acid oxidation (tetradecansoyl-CoA)
rxn09464 | Fatty acid oxidation | 8 H2O + 8 NAD + 6 O2 + 8 CoA + Octadecynoyl-CoA <=> 8 NADH + 9 Acetyl-CoA + 6 H2O2 + 9 H+ | BiGG FAO182p_odd/odd; also called Fatty acid oxidation (double bonds on odd num. carbon)
rxn09465 | Fatty acid oxidation | 8 H2O + 8 NAD + NADPH + 7 O2 + 8 CoA + Octadecynoyl-CoA <=> 8 NADH + NADP + 9 Acetyl-CoA + 7 H2O2 + 8 H+ | BiGG FAO182p_even/odd; also called Fatty acid oxidation (double bond on even and odd num. carbon)
rxn09466 | Fatty acid oxidation | 8 H2O + 8 NAD + 2 NADPH + 8 O2 + 8 CoA + Octadecynoyl-CoA <=> 8 NADH + 2 NADP + 9 Acetyl-CoA + 8 H2O2 + 7 H+ | BiGG FAO182p_even/even; also called Fatty acid oxidation (double bonds on even num. carbon)
rxn09467 | Fatty acid oxidation | 8 H2O + 8 NAD + 7 O2 + 8 CoA + Octadecenoyl-CoA <=> 8 NADH + 9 Acetyl-CoA + 7 H2O2 + 9 H+ | BiGG FAO181p_odd; also called Fatty acid oxidation (double bond on odd num. carbon)
rxn09468 | Fatty acid oxidation | 8 H2O + 8 NAD + NADPH + 8 O2 + 8 CoA + Octadecenoyl-CoA <=> 8 NADH + NADP + 9 Acetyl-CoA + 8 H2O2 + 8 H+ | BiGG FAO181p_even; also called Fatty acid oxidation (double bond on even num. carbon)
rxn09469 | Fatty acid oxidation | 7 H2O + 7 NAD + 6 O2 + 7 CoA + Hexadecenoyl-CoA <=> 7 NADH + 8 Acetyl-CoA + 6 H2O2 + 8 H+ | BiGG FAO161p_odd; also called Fatty acid oxidation (double bond on odd num. carbon)
rxn09470 | Fatty acid oxidation | 7 H2O + 7 NAD + NADPH + 7 O2 + 7 CoA + Hexadecenoyl-CoA <=> 7 NADH + NADP + 8 Acetyl-CoA + 7 H2O2 + 7 H+ | BiGG FAO161p_even; also called Fatty acid oxidation (double bond on even num. carbon)
rxn09471 | Fatty acid oxidation | 6 H2O + 6 NAD + 5 O2 + 6 CoA + Tetradecenoyl-CoA <=> 6 NADH + 7 Acetyl-CoA + 5 H2O2 + 7 H+ | BiGG FAO141p_odd; also called Fatty acid oxidation (double bond on odd num. carbon)
rxn09472 | fatty acid oxidation | 6 H2O + 6 NAD + NADPH + 6 O2 + 6 CoA + Tetradecenoyl-CoA <=> 6 NADH + NADP + 7 Acetyl-CoA + 6 H2O2 + 6 H+ | BiGG FAO141p_even; also called fatty acid oxidation (double bonds on even num. carbon)
rxn09473 | 3-hydroxyacyl-CoA dehydratase (3-hydroxyhexacosyl-CoA), peroxisomal | H2O + trans-Hexacos-2-enoyl-CoA <=> (S)-3-Hydroxyhexacosyl-CoA | BiGG ECOAH11p; also called 3-hydroxyacyl-CoA dehydratase (3-hydroxyhexacosyl-CoA)
rxn09474 | acyl-CoA oxidase (hexacanoyl-CoA), peroxisomal | O2 + Hexacosanoyl-CoA <=> H2O2 + trans-Hexacos-2-enoyl-CoA | BiGG ACOAO9p; also called acyl-CoA oxidase (hexacanoyl-CoA)
rxn09480 | acetyl-CoA acyltransferase (tetracosanoyl-CoA), peroxisomal | CoA + 3-Oxohexacosyl-CoA <=> Acetyl-CoA + H+ + Lignoceroyl-CoA | BiGG ACACT9p; also called acetyl-CoA acyltransferase (tetracosanoyl-CoA)
rxn09486 | UDP-N-acetylglucosamine pyrophosphorylase | UTP + H+ + N-Acetyl-D-glucosamine1-phosphate <=> PPi + UDP-N-acetyl-D-galactosamine | dG'0 0.4 +/- 0.0 kcal/mol (openTECR); BiGG QRI1, UDPACGLP
rxn09490 | Chitin synthase 1 | UDP-N-acetyl-D-galactosamine <=> UDP + Chitin | BiGG CHS1, CHS2, CHS3; not balanced as written (MI:H:-1/R:2|CI:-1)
rxn09491 | triglycerol synthesis | 0.27 Palmitoyl-CoA + 0.05 strcoa + 0.06 Lauroyl-CoA + 0.1 Myristoyl-CoA + 0.02 Decanoyl-CoA + 0.01 1,2-Diacylglycerol, yeast-specific + 0.17 Hexadecenoyl-CoA + 0.09 Octadecynoyl-CoA + 0.24 Octadecenoyl-CoA <=> CoA + 0.01 Triglyceride | BiGG TRIGS_SC; not balanced as written (MI:C:-16.190/H:-29.730/O:-0.990/R:0.010|CI:-0.500)
rxn09498 | glycine-cleavage system (lipoamide) irreversible, mitochondrial | Tetrahydrofolate + S-aminomethyldihydrolipoamide <=> NH3 + 5-10-Methylenetetrahydrofolate + Dihydrolipoamide | BiGG GCC2, GCC2bim; also called glycine-cleavage system (lipoamide) irreversible
rxn09499 | glycine-cleavage complex (lipoamide), mitochondrial | Glycine + H+ + Lipoamide <=> CO2 + S-aminomethyldihydrolipoamide | BiGG GCC2am; also called glycine-cleavage complex (lipoamide)
rxn09502 | Glucokinase | ATP + D-Glucose <=> ADP + H+ + beta-D-Glucose 6-phosphate | dG'0 -3.3 +/- 0.3 kcal/mol (openTECR); BiGG GLUK
rxn09506 | Glycolipid 2-alpha-mannosyltransferase | GDP-mannose + alpha-D-mannosyl-beta-D-mannosyl-diacylchitobiosyldiphosphodolichol <=> GDP + H+ + (alpha-D-mannosyl)2-beta-D-mannosyl-diacetylchitobiosyldiphosphodolichol | BiGG G16MTg, KRE2, KTR1, KTR2, KTR3, KTR4; also called Glycolipid 1,6-alpha-D-mannosyltransferase
rxn09507 | Glycolipid 1,3-alpha-D-mannosyltransferase, Golgi apparatus | GDP-mannose + Man-beta1->4GlcNAc-beta1->4GlcNAc-PP-Dol <=> GDP + alpha-D-mannosyl-beta-D-mannosyl-diacylchitobiosyldiphosphodolichol | BiGG G13MTg; also called Glycolipid 1,3-alpha-D-mannosyltransferase; not balanced as written (MI:C:-10/H:-17|CI:-1)
rxn09508 | Glycolipid 1,2-alpha-D-mannosyltransferase, Golgi apparatus | GDP-mannose + (alpha-D-mannosyl)3-beta-D-mannosyl-diacetylchitodiphosphodolichol <=> GDP + (alpha-D-Mannosyl)4-beta-D-mannosyl-diacetylchitobiosyldiphosphodolichol | BiGG G12MT2g; also called Glycolipid 1,2-alpha-D-mannosyltransferase; not balanced as written (MI:C:10/H:15|CI:-1)
rxn09509 | Glycolipid 1,2-alpha-D-mannosyltransferase, Golgi apparatus | GDP-mannose + (alpha-D-mannosyl)2-beta-D-mannosyl-diacetylchitobiosyldiphosphodolichol <=> GDP + H+ + (alpha-D-mannosyl)3-beta-D-mannosyl-diacetylchitodiphosphodolichol | BiGG G12MT1g; also called Glycolipid 1,2-alpha-D-mannosyltransferase
rxn09511 | Dolichyl-phosphate-mannose--protein mannosyltransferase 1 | Dolichyl phosphate D-mannose <=> H+ + Dolichyl phosphate + Mannan | BiGG DOLPMMer, PMT1, PMT2, PMT3, PMT4, PMT5; also called Dolichyl-phosphate-mannose--protein mannosyltransferase; not balanced as written (MI:C:12/H:22/O:11)
rxn09521 | g-glutamyltransferase | L-Alanine + GSH <=> Cys-Gly + 5-L-Glutamyl-L-alanine | dG'0 1.2 +/- 0.6 kcal/mol (eQuilibrator); BiGG GTMLT
rxn09522 | succinate dehydrogenase (ubiquinone-6), mitochondrial | FADH2 + Ubiquinone-6 => FAD + Ubiquinol-6 | BiGG SUCD3-u6m; also called succinate dehydrogenase (ubiquinone-6)
rxn09531 | biotin synthase | S + Dethiobiotin => 2 H+ + BIOT | BiGG BTSr; not balanced as written (CI:2)
rxn09535 | Phosphatidyl-N-methylethanolamine N-methyltransferase, yeast-specific | S-Adenosyl-L-methionine + 0.01 Phosphatidyl-N-dimethylethanolamine <=> S-Adenosyl-homocysteine + 0.01 Lecithin | BiGG PMETM_SC; not balanced as written (MI:C:-0.990/H:-2.980|CI:-1)
rxn09536 | phosphatidylinositol synthase, yeast-specific | L-Inositol + 0.01 CDP-diacylglycerol <=> CMP + 0.01 1-Phosphatidyl-myo-inositol | BiGG PINOS_SC; not balanced as written (MI:C:2.970/H:-0.010/N:2.970/O:1.980/P:0.990|CI:-1.990)
rxn09537 | phosphatidylinositol 4-kinase, yeast-specific | ATP + 0.01 1-Phosphatidyl-myo-inositol <=> ADP + 0.01 phosphatidyl-1D-myo-4-inositol, yeast specific | BiGG PIN4K_SC; not balanced as written (MI:O:-2.970/P:-0.990|CI:0.990)
rxn09538 | 1-phosphatidylinositol 3-kinase, yeast-specific | ATP + 0.01 1-Phosphatidyl-myo-inositol <=> ADP + 0.01 phosphatidyl-1D-myo-3-inositol, yeast-specific | BiGG PIN3K_SC; not balanced as written (MI:O:-2.970/P:-0.990|CI:0.990)
rxn09539 | phosphatidylinositol-4-phosphate 5-kinase, yeast-specfic | ATP + 0.01 phosphatidyl-1D-myo-4-inositol, yeast specific <=> ADP + 0.01 Phosphatidylinositol-4,5-bisphosphate | BiGG PI4P5K_SC; not balanced as written (MI:H:-0.020/O:-2.970/P:-0.990|CI:0.970)
rxn09540 | 1-phosphatidylinositol-4,5-bisphosphate phosphodiesterase, yeast-specific | H2O + 0.01 Phosphatidylinositol-4,5-bisphosphate <=> Ins(1,4,5)P3 + 0.01 1,2-Diacylglycerol, yeast-specific | BiGG PI45BPP_SC; not balanced as written (MI:C:5.940/H:6.920/O:13.860/P:2.970|CI:-5.950)
rxn09541 | phosphatidylinositol-3-phosphate 4-kinase, yeast-specific | ATP + 0.01 phosphatidyl-1D-myo-3-inositol, yeast-specific <=> ADP + H+ + 0.01 phosphatidyl-1D-myo-inositol 3,4-bisphosphate, yeast-specific | BiGG PI3P4K_SC; not balanced as written (MI:H:1/O:-2.970/P:-0.990|CI:1.990)
rxn09542 | phosphatidylglycerol phosphate phosphatase A, yeast-specific, mitochondrial | H2O + 0.01 Phosphatidylglycerophosphate <=> Phosphate + 0.01 Phosphatidylglycerol | BiGG PGPPAm_SC; also called phosphatidylglycerol phosphate phosphatase A, yeast-specific; not balanced as written (MI:H:-0.990/O:2.970/P:0.990|CI:-1.980)
rxn09543 | phosphatidylethanolamine N-methyltransferase, yeast-specific | S-Adenosyl-L-methionine + 0.01 Phosphatidylethanolamine <=> S-Adenosyl-homocysteine + 0.01 Phosphatidyl-N-methylethanolamine | BiGG PETOHM_SC; not balanced as written (MI:C:-0.990/H:-2.980|CI:-1)
rxn09544 | phosphatidate kinase, yeast-specific | ATP + 0.01 Phosphatidate, yeast-specific <=> ADP + 0.01 diacylglycerol-pyrophosphate | BiGG PAK_SC; not balanced as written (MI:O:-2.970/P:-0.990|CI:0.990)
rxn09545 | methylene-fatty-acyl-phospholipid synthase, yeast-specific | S-Adenosyl-L-methionine + 0.01 Phosphatidyl-N-methylethanolamine <=> S-Adenosyl-homocysteine + 0.01 Phosphatidyl-N-dimethylethanolamine | BiGG MFAPS_SC; not balanced as written (MI:C:-0.990/H:-2.980|CI:-1)
rxn09546 | lipid phosphate phosphatase, yeast-specific | H2O + 0.01 diacylglycerol-pyrophosphate <=> Phosphate + H+ + 0.01 Phosphatidate, yeast-specific | BiGG LPP_SC; not balanced as written (MI:O:2.970/P:0.990|CI:-0.990)
rxn09547 | glycerol 3-phosphate acyltransferase (glycerone phosphate), yeast-specific | Glycerone-phosphate + 0.27 Palmitoyl-CoA + 0.05 strcoa + 0.06 Lauroyl-CoA + 0.1 Myristoyl-CoA + 0.02 Decanoyl-CoA + 0.17 Hexadecenoyl-CoA + 0.09 Octadecynoyl-CoA + 0.24 Octadecenoyl-CoA <=> CoA + 0.01 1-Acyl-glycerone 3-phosphate, yeast-specific | BiGG GAT2_SC; not balanced as written (MI:C:-19.160/H:-34.670/O:-6.930/P:-0.990/R:0.010|CI:1.490)
rxn09548 | glycerol 3-phosphate acyltransferase (glycerol 3-phosphate), yeast-specific | Glycerol-3-phosphate + 0.27 Palmitoyl-CoA + 0.05 strcoa + 0.06 Lauroyl-CoA + 0.1 Myristoyl-CoA + 0.02 Decanoyl-CoA + 0.17 Hexadecenoyl-CoA + 0.09 Octadecynoyl-CoA + 0.24 Octadecenoyl-CoA <=> CoA + 0.01 1-Acyl-sn-glycerol 3-phosphate | BiGG GAT1_SC; not balanced as written (MI:C:-18.990/H:-36.330/O:-6.930/P:-0.990|CI:1.480)
rxn09549 | Ethanolaminephosphotransferase, yeast-specific | CDPethanolamine + 0.01 1,2-Diacylglycerol, yeast-specific <=> CMP + 0.01 Phosphatidylethanolamine | BiGG ETHAPT_SC; not balanced as written (MI:C:-1.980/H:-6.940/N:-0.990/O:-2.970/P:-0.990|CI:-1)
rxn09550 | CDP-Diacylglycerol synthetase, yeast-specific | CTP + 0.01 Phosphatidate, yeast-specific <=> PPi + 0.01 CDP-diacylglycerol | BiGG DASYN_SC; not balanced as written (MI:C:-8.910/H:-10.890/N:-2.970/O:-6.930/P:-0.990|CI:0.990)
rxn09551 | diacylglycerol pyrophosphate phosphatase, yeast-specific | H2O + 0.01 Phosphatidate, yeast-specific <=> Phosphate + 0.01 1,2-Diacylglycerol, yeast-specific | BiGG DAGPYP_SC; not balanced as written (MI:H:-1/O:2.970/P:0.990|CI:-1.990)
rxn09552 | diacylglycerol cholinephosphotransferase, yeast-specific | CDPcholine + 0.01 1,2-Diacylglycerol, yeast-specific <=> CMP + 0.01 Lecithin | BiGG DAGCPT_SC; not balanced as written (MI:C:-4.950/H:-12.880/N:-0.990/O:-2.970/P:-0.990|CI:-1)
rxn09553 | cardiolipin synthase, yeast-specific, mitochondrial | 0.01 CDP-diacylglycerol + 0.01 Phosphatidylglycerol <=> CMP + 0.01 Cardiolipin | BiGG CLPNSm_SC; also called cardiolipin synthase, yeast-specific; not balanced as written (MI:C:8.910/H:11.870/N:2.970/O:7.920/P:0.990|CI:-1.990)
rxn09555 | 1-Acyl-glycerol-3-phosphate acyltransferase, yeast-specific | 0.27 Palmitoyl-CoA + 0.05 strcoa + 0.01 1-Acyl-sn-glycerol 3-phosphate + 0.06 Lauroyl-CoA + 0.1 Myristoyl-CoA + 0.02 Decanoyl-CoA + 0.17 Hexadecenoyl-CoA + 0.09 Octadecynoyl-CoA + 0.24 Octadecenoyl-CoA <=> CoA + 0.01 Phosphatidate, yeast-specific | BiGG AGAT_SC; not balanced as written (MI:C:-16.360/H:-30.050/O:-0.990/R:0.020|CI:-0.490)
rxn09556 | acyldihydroxyacetonephosphate reductase, yeast-specific | NADPH + 0.01 1-Acyl-glycerone 3-phosphate, yeast-specific <=> NADP + 0.97 H+ + 0.01 1-Acyl-sn-glycerol 3-phosphate | BiGG ADHAPR_SC; not balanced as written (MI:C:0.170/H:0.310/R:-0.010|CI:1.960)
rxn09557 | uroporphyrinogen methyltransferase | 2 S-Adenosyl-L-methionine + UroporphyrinogenIII <=> 2 S-Adenosyl-homocysteine + 4 H+ + Sirohydrochlorin | not balanced as written (CI:2)
rxn09559 | 3',5'-cyclic-nucleotide phosphodiesterase 2 | H2O + 3',5'-Cyclic CMP => CMP + H+ | BiGG PDE2_5, PDE5
rxn09560 | 3',5'-cyclic-nucleotide phosphodiesterase 2 | H2O + 3',5'-Cyclic IMP => H+ + IMP | BiGG PDE2_3, PDE3
rxn09561 | 3',5'-cyclic-nucleotide phosphodiesterase 2 | H2O + 3',5'-Cyclic dAMP => H+ + dAMP | dG'0 -9.9 +/- 0.7 kcal/mol (eQuilibrator); BiGG PDE2, PDE2_2
rxn09562 | Guanylate kinase | dATP + GMP <=> GDP + dADP | dG'0 -0.5 +/- 1.5 kcal/mol (dGPredictor); BiGG GK2, GUK1_3; also called guanylate kinase (GMP:dATP)
rxn09564 | 5',5'''-P-1,P-4-tetraphosphate phosphorylase | GDP + GTP + H+ <=> Phosphate + GppppG | BiGG APA1_2, ATPATF3
rxn09565 | ATP adenylyltransferase | ADP + GTP + H+ <=> Phosphate + P1-(5'-adenosyl),P4-(5'-guanosyl) tetraphosphate | BiGG ATPATF2
rxn09566 | pyridoxal oxidase | 2 H2O2 + PM => 2 H2O + 0.5 O2 + NH3 + Pyridoxal | BiGG PYDXO
rxn09568 | 2-Octaprenylphenol hydroxylase | 0.5 O2 + 2-Octaprenylphenol (5 repeating units) <=> 2-Octaprenyl-6-hydroxyphenol (5 repeating units)
rxn09569 | Octaprenyl-hydroxybenzoate decarboxylase | H+ + 3-Octaprenyl-4-hydroxybenzoate (5 repeating units) <=> CO2 + 2-Octaprenylphenol (5 repeating units)
rxn09570 | 2-octaprenyl-6-methoxyphenol hydroxylase, mitochondrial | 0.5 O2 + 2-Octaprenyl-6-methoxyphenol (5 repeating units) <=> 2-Octaprenyl-6-methoxy-1,4-benzoquinol (5 repeating units) | also called 2-octaprenyl-6-methoxyphenol hydroxylase
rxn09571 | 2-Octaprenyl-3-methyl-6-methoxy-1,4-benzoquinol hydroxylase, mitochodnrial | 0.5 O2 + 2-Octaprenyl3-methyl-6-methoxy-1,4-benzoquinol (5 repeating units) <=> 2-Octaprenyl-3-methyl-5-hydroxy-6-methoxy-1,4-benzoquinol (5 repeating units) | also called 2-Octaprenyl-3-methyl-6-methoxy-1,4-benzoquinol hydroxylase
rxn09572 | 2-Octaprenyl-6-methoxy-benzoquinol methylase, mitochodnrial | S-Adenosyl-L-methionine + 2-Octaprenyl-6-methoxy-1,4-benzoquinol (5 repeating units) <=> S-Adenosyl-homocysteine + H+ + 2-Octaprenyl3-methyl-6-methoxy-1,4-benzoquinol (5 repeating units) | also called 2-Octaprenyl-6-methoxy-benzoquinol methylase
rxn09573 | 2-octaprenyl-6-hydroxyphenol methylase, nuclear | S-Adenosyl-L-methionine + 2-Octaprenyl-6-hydroxyphenol (5 repeating units) <=> S-Adenosyl-homocysteine + H+ + 2-Octaprenyl-6-methoxyphenol (5 repeating units) | also called 2-octaprenyl-6-hydroxyphenol methylase
rxn09575 | 3-Dimethylubiquinonol 3-methyltransferase, mitochondrial | S-Adenosyl-L-methionine + 2-Octaprenyl-3-methyl-5-hydroxy-6-methoxy-1,4-benzoquinol (5 repeating units) <=> S-Adenosyl-homocysteine + H+ + Ubiquinol-6 | also called 3-Dimethylubiquinonol 3-methyltransferase
rxn09578 | Sphingoid long chain base kinase 4 | ATP + Phytosphingosine <=> ADP + Phytosphingosine 1-phosphate | BiGG LCB4_2, LCB5_2, SLCBK2; also called sphingolipid long chain base kinase (phytosphingosine)
rxn09579 | Sphingosine-1-phosphate phosphatase 1 | H2O + Phytosphingosine 1-phosphate <=> Phosphate + H+ + Phytosphingosine | BiGG LCB3_2, SBPP2, SBPP2er, YSR3_2; also called sphingoid base-phosphate phosphatase (phytosphingosine 1-phosphate)
rxn09581 | phytosphingosine phosphate lyase | Phytosphingosine 1-phosphate <=> H+ + Phosphoethanolamine + 2-Hydroxy-hexadecanal | BiGG PSPHPL
rxn09582 | mannose-inositol phosphorylceramide synthase (ceramide-3, 26C), yeast-specific | GDP-mannose + 0.01 Inositol phosphorylceramide, ceramide-3 (26C), yeast-specific <=> GDP + H+ + 0.01 mannose-inositol phosphorylceramide, ceramide-3 (26C) | BiGG MIPCS326_SC; not balanced as written (MI:C:-5.940/H:-9.900/O:-4.950)
rxn09583 | mannose-inositol phosphorylceramide synthase (ceramide-3, 24C), yeast-specific | GDP-mannose + 0.01 Inositol phosphorylceramide, ceramide-3 (24C), yeast-specific <=> GDP + H+ + 0.01 mannose-inositol phosphorylceramide, ceramide-3 (24C), yeast-specific | BiGG MIPCS324_SC; not balanced as written (MI:C:-5.940/H:-9.900/O:-4.950)
rxn09584 | mannose-inositol phosphorylceramide synthase (ceramide-2, 26C), yeast-specific | GDP-mannose + 0.01 Inositol phosphorylceramide, ceramide-2 (26C), yeast-specific <=> GDP + H+ + 0.01 mannose-inositol phosphorylceramide, ceramide-2 (26C), yeast-specific | BiGG MIPCS226_SC; not balanced as written (MI:C:-5.940/H:-9.900/O:-4.950)
rxn09585 | mannose-inositol phosphorylceramide synthase (ceramide-2, 24C), yeast-specific | GDP-mannose + 0.01 Inositol phosphorylceramide, ceramide-2 (24C), yeast-specific <=> GDP + H+ + 0.01 mannose-inositol phosphorylceramide, ceramide-2 (24C), yeast-specific | BiGG MIPCS224_SC; not balanced as written (MI:C:-5.940/H:-9.900/O:-4.950)
rxn09586 | mannose-inositol phosphorylceramide synthase (ceramide-1, 26C), yeast-specific | GDP-mannose + 0.01 Inositol phosphorylceramide, ceramide-1 (26C), yeast-specific <=> GDP + H+ + 0.01 mannose-inositol phosphorylceramide, ceramide-1 (26C), yeast-specific | BiGG MIPCS126_SC; not balanced as written (MI:C:-5.940/H:-9.900/O:-4.950)
rxn09587 | mannose-inositiol phophorylceramide synthase (ceramide-1, 24C), yeast-specific | GDP-mannose + 0.01 Inositol phosphorylceramide, ceramide-1 (24C), yeast-specific <=> GDP + H+ + 0.01 mannose-inositol phosphorylceramide, ceramide-1 (24C), yeast-specific | BiGG MIPCS124_SC; not balanced as written (MI:C:-5.940/H:-9.900/O:-4.950)
rxn09588 | mannose-(inositol-P)2-ceramide synthase (ceramide-3, 26C), yeast-specific | 0.01 1-Phosphatidyl-myo-inositol + 0.01 mannose-inositol phosphorylceramide, ceramide-3 (26C) <=> 0.01 1,2-Diacylglycerol, yeast-specific + 0.01 mannose-(inositol-P)2-ceramide, ceramide-3 (26C), yeast-specific | BiGG MIP2CS326_SC
rxn09589 | mannose-(inositol-P)2-ceramide synthase (ceramide-3, 24C), yeast specific | 0.01 1-Phosphatidyl-myo-inositol + 0.01 mannose-inositol phosphorylceramide, ceramide-3 (24C), yeast-specific <=> 0.01 1,2-Diacylglycerol, yeast-specific + 0.01 mannose-(inositol-P)2-ceramide, ceramide-3 (24C), yeast-specific | BiGG MIP2CS324_SC